IPO5 (importin 5)
Signalling relations curated in SPIKE. Organism: Homo sapiens.

- Member of: importin beta (family)
- Interacts with: DTNBP1 (Y2H) [PMID 17043677, 17145710]; ZACN [PMID 15507604]; TRAF2 [PMID 14743216]; TANK (Y2H) [PMID 14743216, 17145710]; GABARAP [PMID 20562859]; GABARAPL2 [PMID 20562859]; IGKV1-16 [PMID 12620808]; GABARAPL1 [PMID 20562859]; FBXO33 (IP) [PMID 16797541]